Urea degradation in Staphylococcus epidermidis (strain ATCC 12228 / FDA PCI 1200)

Class: Nitrogen metabolism

Sub-pathway: CO(2) and NH(3) from urea (urease route)
Step 1 of 1: Urease subunit gamma, gene ureA (SE_1861), UniProt Q8CND1, EC 3.5.1.5
  urea + 2 H2O + H(+) = hydrogencarbonate + 2 NH4(+) [RHEA:20557]
  Location: Cytoplasm
  Evidence for the pathway: by sequence model
Step 1 of 1: Urease subunit beta, gene ureB (SE_1862), UniProt Q8CND0, EC 3.5.1.5
  urea + 2 H2O + H(+) = hydrogencarbonate + 2 NH4(+) [RHEA:20557]
  Location: Cytoplasm
  Evidence for the pathway: by sequence model
Step 1 of 1: Urease subunit alpha, gene ureC (SE_1863), UniProt Q8CNC9, EC 3.5.1.5
  urea + 2 H2O + H(+) = hydrogencarbonate + 2 NH4(+) [RHEA:20557]
  Cofactors: Ni cation
  Location: Cytoplasm
  Evidence for the pathway: by sequence model
